RNAs that regulate nonhomologous end-joining (NHEJ)
The Role of RNA in DNA Breaks, Repair and Chromosomal Rearrangements. Matvey Mikhailovich Murashko, et al. Biomolecules. 2021 Apr;11(4):550. PMC8069526, F5

RNAs that regulate nonhomologous end-joining (NHEJ). At the first stage of NHEJ, the p53-binding protein 1 (53BP1) binds to the break region. The synthesis of the protein is controlled by miR-34a. Next, the Ku70/Ku80 heterodimer and DNA-dependent protein kinases (DNA-PKcs) are recruited to the damaged region. The stability of these three factors mRNA is controlled by the following miRNA: miR-124, miR-502 and miR-545 (Ku70); miR-526b, miR-622 and miR-218–5p (Ku80); miR-101 and miR-874-3p (DNA-PKcs). Furthermore, long intergenic radiation-responsive ncRNA1 (LIRR1) suppresses the expression of Ku70 and Ku80 by activating p53. lncRNA in nonhomologous end-joining pathway 1 (LINP1) to participate in the assembly of a complex with Ku80 and DNA-PKcs. “Bridge” RNA could hold together the DNA strands in the break area. At the last stage, DNA ligase IV and its cofactor X-ray repair cross-complementing protein 4 (XRCC4) link the free ends of the DNA, eliminating the break. Expression of DNA ligase IV and XRCC4 is controlled by miR-4727-5p and miR-151a-3p correspondingly. These miRNAs are blocked by lncRNA radiation-induced (lnc-RI) and SBF2 Antisense RNA 1 (SBF2-AS1).

Candidate Homo sapiens genes, from OCR of the figure and alias matching: MIR622, MIR526B, LINP1, SBF2, XRCC4
